Ergosterol
Rattus norvegicus, Comparative Toxicogenomics Database, MeSH D004875

Interactions in context:
- [Cholesterol co-treated with Ergosterol] results in increased expression of CASP1 mRNA (PMID 25833014)
- [Cholesterol co-treated with Ergosterol] results in increased expression of CASP1 protein (PMID 25833014)
- Resveratrol inhibits the reaction [[Cholesterol co-treated with Ergosterol] results in increased expression of CASP1 mRNA] (PMID 25833014)
- Resveratrol inhibits the reaction [[Cholesterol co-treated with Ergosterol] results in increased expression of CASP1 protein] (PMID 25833014)
- [Cholesterol co-treated with Ergosterol] results in increased expression of CCL2 mRNA (PMID 25833014)
- [Cholesterol co-treated with Ergosterol] results in increased expression of CCL2 protein (PMID 25833014)
- Resveratrol inhibits the reaction [[Cholesterol co-treated with Ergosterol] results in increased expression of CCL2 mRNA] (PMID 25833014)
- Resveratrol inhibits the reaction [[Cholesterol co-treated with Ergosterol] results in increased expression of CCL2 protein] (PMID 25833014)
- [Cholesterol co-treated with Ergosterol] results in increased expression of ICAM1 mRNA (PMID 25833014)
- [Cholesterol co-treated with Ergosterol] results in increased expression of ICAM1 protein (PMID 25833014)
- Resveratrol inhibits the reaction [[Cholesterol co-treated with Ergosterol] results in increased expression of ICAM1 mRNA] (PMID 25833014)
- Resveratrol inhibits the reaction [[Cholesterol co-treated with Ergosterol] results in increased expression of ICAM1 protein] (PMID 25833014)
- [Cholesterol co-treated with Ergosterol] results in increased expression of and results in increased secretion of IL1B protein (PMID 25833014)
- [Cholesterol co-treated with Ergosterol] results in increased expression of IL1B mRNA (PMID 25833014)
- Resveratrol inhibits the reaction [[Cholesterol co-treated with Ergosterol] results in increased expression of and results in increased secretion of IL1B protein] (PMID 25833014)
- Resveratrol inhibits the reaction [[Cholesterol co-treated with Ergosterol] results in increased expression of IL1B mRNA] (PMID 25833014)
- [Cholesterol co-treated with Ergosterol] results in increased expression of MAPK14 mRNA (PMID 25833014)
- Resveratrol inhibits the reaction [[Cholesterol co-treated with Ergosterol] results in increased expression of MAPK14 mRNA] (PMID 25833014)
- [Cholesterol co-treated with Ergosterol] results in increased expression of NLRP3 mRNA (PMID 25833014)
- [Cholesterol co-treated with Ergosterol] results in increased expression of NLRP3 protein (PMID 25833014)
- Resveratrol inhibits the reaction [[Cholesterol co-treated with Ergosterol] results in increased expression of NLRP3 mRNA] (PMID 25833014)
- Resveratrol inhibits the reaction [[Cholesterol co-treated with Ergosterol] results in increased expression of NLRP3 protein] (PMID 25833014)
- [Cholesterol co-treated with Ergosterol] results in increased expression of OLR1 mRNA (PMID 25833014)
- [Cholesterol co-treated with Ergosterol] results in increased expression of OLR1 protein (PMID 25833014)
- Resveratrol inhibits the reaction [[Cholesterol co-treated with Ergosterol] results in increased expression of OLR1 mRNA] (PMID 25833014)
- Resveratrol inhibits the reaction [[Cholesterol co-treated with Ergosterol] results in increased expression of OLR1 protein] (PMID 25833014)
- [Cholesterol co-treated with Ergosterol] results in increased expression of PYCARD mRNA (PMID 25833014)
- [Cholesterol co-treated with Ergosterol] results in increased expression of PYCARD protein (PMID 25833014)
- Resveratrol inhibits the reaction [[Cholesterol co-treated with Ergosterol] results in increased expression of PYCARD mRNA] (PMID 25833014)
- Resveratrol inhibits the reaction [[Cholesterol co-treated with Ergosterol] results in increased expression of PYCARD protein] (PMID 25833014)
- [Cholesterol co-treated with Ergosterol] results in increased expression of RELA mRNA (PMID 25833014)
- [Cholesterol co-treated with Ergosterol] results in increased expression of RELA protein (PMID 25833014)
- Resveratrol inhibits the reaction [[Cholesterol co-treated with Ergosterol] results in increased expression of RELA mRNA] (PMID 25833014)
- Resveratrol inhibits the reaction [[Cholesterol co-treated with Ergosterol] results in increased expression of RELA protein] (PMID 25833014)
- [Cholesterol co-treated with Ergosterol] results in decreased expression of SIRT1 mRNA (PMID 25833014)
- Resveratrol inhibits the reaction [[Cholesterol co-treated with Ergosterol] results in decreased expression of SIRT1 mRNA] (PMID 25833014)
- [Cholesterol co-treated with Ergosterol] results in increased expression of and results in increased secretion of VWF protein (PMID 25833014)
- Resveratrol inhibits the reaction [[Cholesterol co-treated with Ergosterol] results in increased expression of and results in increased secretion of VWF protein] (PMID 25833014)

Effects on cell and tissue processes:
- [Cholesterol co-treated with Ergosterol] results in increased foam cell differentiation, in Aorta, Thoracic (PMID 25833014)
- Resveratrol inhibits the reaction [[Cholesterol co-treated with Ergosterol] results in increased foam cell differentiation], in Aorta, Thoracic (PMID 25833014)
- [Cholesterol co-treated with Ergosterol] results in decreased lipid homeostasis, in Serum (PMID 25833014)
- [[Cholesterol co-treated with Ergosterol] results in decreased lipid homeostasis] which results in decreased abundance of Cholesterol, HDL, in Serum (PMID 25833014)
- [[Cholesterol co-treated with Ergosterol] results in decreased lipid homeostasis] which results in increased abundance of Cholesterol, in Serum (PMID 25833014)
- [[Cholesterol co-treated with Ergosterol] results in decreased lipid homeostasis] which results in increased abundance of Triglycerides, in Serum (PMID 25833014)
- Resveratrol inhibits the reaction [[Cholesterol co-treated with Ergosterol] results in decreased lipid homeostasis], in Serum (PMID 25833014)
- Resveratrol inhibits the reaction [[[Cholesterol co-treated with Ergosterol] results in decreased lipid homeostasis] which results in decreased abundance of Cholesterol, HDL], in Serum (PMID 25833014)
- Resveratrol inhibits the reaction [[[Cholesterol co-treated with Ergosterol] results in decreased lipid homeostasis] which results in increased abundance of Cholesterol], in Serum (PMID 25833014)
- Resveratrol inhibits the reaction [[[Cholesterol co-treated with Ergosterol] results in decreased lipid homeostasis] which results in increased abundance of Triglycerides], in Serum (PMID 25833014)
- [Cholesterol co-treated with Ergosterol] results in increased lipid oxidation, in Serum (PMID 25833014)
- [[Cholesterol co-treated with Ergosterol] results in increased lipid oxidation] which results in increased abundance of Malondialdehyde, in Serum (PMID 25833014)
- Resveratrol inhibits the reaction [[Cholesterol co-treated with Ergosterol] results in increased lipid oxidation], in Serum (PMID 25833014)
- Resveratrol inhibits the reaction [[[Cholesterol co-treated with Ergosterol] results in increased lipid oxidation] which results in increased abundance of Malondialdehyde], in Serum (PMID 25833014)
- [Cholesterol co-treated with Ergosterol] results in decreased positive regulation of glutathione peroxidase activity, in Serum (PMID 25833014)
- Resveratrol inhibits the reaction [[Cholesterol co-treated with Ergosterol] results in decreased positive regulation of glutathione peroxidase activity], in Serum (PMID 25833014)
- [Cholesterol co-treated with Ergosterol] results in increased positive regulation of p38MAPK cascade, in Aorta, Thoracic (PMID 25833014)
- Resveratrol inhibits the reaction [[Cholesterol co-treated with Ergosterol] results in increased positive regulation of p38MAPK cascade], in Aorta, Thoracic (PMID 25833014)
- [Cholesterol co-treated with Ergosterol] results in decreased positive regulation of superoxide dismutase activity, in Serum (PMID 25833014)
- Resveratrol inhibits the reaction [[Cholesterol co-treated with Ergosterol] results in decreased positive regulation of superoxide dismutase activity], in Serum (PMID 25833014)
